MNXR197148: reaction in the MetaNetX namespace

Reaction: UDP (MNXM1102128) + oleanolate 3-beta-D-glucuronoside-(3,1)-galactoside-28-glucoside (MNXM1372529) + 2 H(+) (MNXM1) = UDP-alpha-D-galactose (MNXM1104754) + Chikusetsusaponin-IVa (MNXM12515)
Mass and charge balanced.
EC numbers: 2.4.1

The same reaction in each source database:
- MetaCyc RXN-9004: UDP-alpha-D-galactose + oleanolate 3-beta-D-glucuronoside-28-glucoside => H+ + oleanolate 3-beta-D-glucuronoside-(3,1)-galactoside-28-glucoside + UDP
